werner syndrome-like exonuclease
KEGG ortholog K22807
Symbol: WRNexo
EC: 3.1.11.-

Functional classification
- KEGG Orthology (KO) > Brite Hierarchies > Protein families: genetic information processing > DNA repair and recombination proteins
- DNA repair and recombination proteins > Eukaryotic type > DSBR (double strand breaks repair) > HR (homologous recombination) > Other HR factors

Genes in model organisms
- Drosophila melanogaster (fruit fly): WRNexo

References
- Saunders RD et al. Identification and characterization of a Drosophila ortholog of WRN exonuclease that is required to maintain genome integrity. Aging Cell 7:418-25 (2008) doi:10.1111/j.1474-9726.2008.00388.x
